Pathway figure: Mycobacterial mechanisms of sensing and countering endogenous or exogenous                   stress
Paper: Redox homeostasis in mycobacteria: the key to tuberculosis control?. Ashwani Kumar, et al. Expert Rev Mol Med. 2011 Dec;13:e39. PMC3241215, F3

Caption: Mycobacterial mechanisms of sensing and countering endogenous or exogenous stress. The host generates free radicals, non-free-radical molecules and numerous gases as a mechanism to counter Mtb infection. These molecules target mycobacterial DNA, proteins and lipids, may alter Mtb gene expression, and change the overall metabolic profile or peptide pool. Free radicals can react with prosthetic groups such as Fe–S clusters or haem groups of the respiratory complexes. Mtb responds to these free radical stresses by adjusting its energy metabolism, physiological response and signal transduction cascade. Most of the radical-mediated damage is countered by detoxification processes comprising (a) enzymes such as catalase, superoxide dismutase and alkyl hydroperoxide, (b) redox buffering systems (thioredoxins, mycothiol, ergothioneine and protein thiols) and (c) truncated haemoglobins and cofactors (NAD+, FAD+ and coenzyme A). Mtb also possesses sensing mechanisms to detect environmental gases such as gradients of O2, NO and alterations in its intracellular redox state to allow its survival. Well-studied examples are the Dos dormancy regulon and the WhiB3 redox sensor. The Dos regulon senses O2, NO and CO through the DosS and DosT haem proteins. The signal is relayed to DosR, which leads to the induction of the 48-member Dos dormancy regulon that includes genes involved in energy production, dissipating reducing equivalents and assimilation of storage lipids, which is thought to facilitate mycobacterial persistence. WhiB3 functions as a regulator of cellular metabolism, which responds to O2 and NO through its Fe–S cluster and integrates it with intermediary metabolic pathways. WhiB3 is an intracellular redox regulator that dissipates reductive stress generated by utilisation of host fatty acids through β-oxidation. Through the transcriptional activation of genes involved in lipid anabolism, WhiB3 is thought to direct reducing equivalents into the production of cell wall components and virulence lipids such as sulfolipids, phthiocerol dimycocerosates, polyacyltrehaloses and DAT. Under certain conditions, WhiB3 regulates the production and accumulation of triacylglycerol, indicating a link with the Dos dormancy signalling pathway.
